Gluconeogenesis in Caulobacter vibrioides (strain NA1000 / CB15N) (Caulobacter crescentus)

Class: Carbohydrate biosynthesis

Member: Glucose-6-phosphate isomerase, gene pgi (CCNA_00222), UniProt B8GY92, EC 5.3.1.9
  alpha-D-glucose 6-phosphate = beta-D-fructose 6-phosphate [RHEA:11816]
  Location: Cytoplasm
  Evidence for the pathway: by sequence model
